PMM1 (Homo sapiens): relations recorded in Comparative Toxicogenomics Database
This database curates links between chemicals and genes. Its gene-to-gene pairs are inferred by rule, often only because both genes are linked to the same chemical, so the cited papers may not show a direct effect.

PMM1 has its expression controlled by PPARG [PMID 16197558].
PMM1 is affected by 17beta-estradiol [PMID 31614463]; 2,3,7,8-tetrachlorodibenzodioxine [PMID 20702594, 21570461, 22298810, 26377647, 34747641]; 5-aza-2'-deoxycytidine [PMID 23300844]; Lactic Acid [PMID 30851411]; aristolochic acid A [PMID 33212167]; cadmium atom [PMID 35301059]; caffeine [PMID 35688186]; ciglitazone [PMID 16197558]; cisplatin [PMID 23300844, 27594783]; copper(II) sulfate [PMID 19549813]; cyclosporin A [PMID 20106945, 27989131]; leflunomide [PMID 28988120]; methyl methanesulfonate [PMID 23649840]; silicon dioxide [PMID 25895662]; temozolomide [PMID 31758290]; tunicamycin [PMID 22378314]; valproic acid [PMID 23179753, 25979313, 29154799].